2-(methylsulfanyl)acetaldehyde (cpd38090) in ModelSEED biochemistry

formula C3H6OS, charge 0; SMILES CSCC=O; InChIKey NCNSBFDGXBKAKB-UHFFFAOYSA-N

Synonyms: (2-methylsulfanyl)acetaldehyde; (methylsulfanyl)acetaldehyde; (methylthio)acetaldehyde; 2-(methylmercapto)acetaldehyde; 2-(methylthio)acetaldehyde; 2-[methylthio]ethanal; 2-methylthioacetaldehyde; methylmercapto acetaldehyde

MetaCyc CPD-23221; ChEBI 141184

Formed in:
- methylthioribulose-1-phosphate <=> Glycerone-phosphate + 2-(methylsulfanyl)acetaldehyde (rxn54187)
- NAD + 2-methylmercaptoethanol <=> NADH + H+ + 2-(methylsulfanyl)acetaldehyde (rxn60703)